Caption: Schematic diagram of critical pathways of wild and cultivated O. sinensis. (A) Starch and sucrose metabolism; galactose metabolism; (B) arginine biosynthesis; cysteine and methionine metabolism; arginine and proline metabolism; β-alanine metabolism; pantothenate and CoA biosynthesis. Red dots represent the up-regulated DAMs, green dots represent the down-regulated DAMs, red squares represent the up-regulated DEPs, green squares represent the down-regulated DEPs, and white dots represent the metabolites or proteins with no significant difference
Paper: Integrated Proteomics and Metabolomics Reveal Regulatory Pathways Underlying Quality Differences Between Wild and Cultivated Ophiocordyceps sinensis. Chuyu Tang, et al. J Fungi (Basel). 2025 Jul;11(7). PMC12295709, F5
Pathway figure: Critical pathways of wild and cultivated O
